A KEGG ortholog group

## Diseases
* Fontaine progeroid syndrome (H02480)

## Functional classification
* KEGG Orthology (KO) > Brite Hierarchies > Protein families: signaling and cellular processes > Transporters
* Transporters > Solute carrier family (SLC) > SLC25: Mitochondrial carrier

Name of this ortholog: solute carrier family 25 (mitochondrial adenine nucleotide transporter), member 23/24/25/41
KEGG ortholog K14684
Symbol: SLC25A23S

## Genes in model organisms
* Homo sapiens (human): SLC25A25, SLC25A41, SLC25A24, SLC25A23
* Mus musculus (house mouse): Slc25a41, Slc25a25, Slc25a24, Slc25a23, Slc25a54
* Drosophila melanogaster (fruit fly): 3L:complement(12402295..>12414842) SCaMC
* Caenorhabditis elegans (nematode): F17E5.2, F55A11.4
* Saccharomyces cerevisiae (budding yeast): SAL1, MRX21
* Arabidopsis thaliana (thale cress): AT1G78180, AT2G37890, AT3G51870, AT3G53940, AT3G55640, ADNT1, SHS1, TAAC, APC3, APC2, APC1, AT5G64970
* Rattus norvegicus (rat): Slc25a25, Slc25a23, Slc25a41, Slc25a24, Slc25a54
* Danio rerio (zebrafish): slc25a25a, slc25a24, slc25a23b, slc25a23a, slc25a25b, slc25a24l
* Schizosaccharomyces pombe (fission yeast): SPOM_SPBC12D12.05C, mrx21
* Oryza sativa japonica (Japanese rice): 4325457, 4326209, 4328650, 4328656, 4331904, 4332367, 4337945, 4339755, 4341460, 4341470

## Cross-references
* GO: 0000295
* TC: 2.A.29.23

## References
* Haitina T et al. Fourteen novel human members of mitochondrial solute carrier family 25 (SLC25) widely expressed in the central nervous system. Genomics 88:779-90 (2006) doi:10.1016/j.ygeno.2006.06.016
* Fiermonte G et al. Identification of the mitochondrial ATP-Mg/Pi transporter. Bacterial expression, reconstitution, functional characterization, and tissue distribution. J Biol Chem 279:30722-30 (2004) doi:10.1074/jbc.M400445200
